Liu2019 - Clostridium ljungdahlii metabolism model (BioModels MODEL2204200003): genome-scale metabolic model of Clostridium ljungdahlii
The unique capability of acetogens to ferment a broad range of substrates renders them ideal candidates for the biotechnological production of commodity chemicals. In particular the ability to grow with H2:CO2 or syngas (a mixture of H2/CO/CO2) makes these microorganisms ideal chassis for sustainable bioproduction. However, advanced design strategies for acetogens are currently hampered by incomplete knowledge about their physiology and our inability to accurately predict phenotypes. Here we describe the reconstruction of a novel genome-scale model of metabolism and macromolecular synthesis (ME-model) to gain new insights into the biology of the model acetogen Clostridium ljungdahlii. The model represents the first ME-model of a Gram-positive bacterium and captures all major central metabolic, amino acid, nucleotide, lipid, major cofactors, and vitamin synthesis pathways as well as pathways to synthesis RNA and protein molecules necessary to catalyze these reactions, thus significantly broadens the scope and predictability. Use of the model revealed how protein allocation and media composition influence metabolic pathways and energy conservation in acetogens and accurately predicted secretion of multiple fermentation products. Predicting overflow metabolism is of particular interest since it enables new design strategies, e.g. the formation of glycerol, a novel product for C. ljungdahlii, thus broadening the metabolic capability for this model microbe. Furthermore, prediction

The model has 816 reactions, 718 metabolites and 636 genes. Metabolites by compartment: cytosol 617, extracellular space 101.

Subsystems (reactions, genes):
- Reactions with no subsystem: 620, 515
- Transport reactions: 99, 121
- Exchange and demand reactions: 97, 0

Biomass reaction Clostridium ljungdahlii biomass objective function (iAF1xxx) - WT - with 46.666 GAM estimate: 0.000223 10-Formyltetrahydrofolate [cytosol] + 0.000223 5-Methyltetrahydrofolate [cytosol] + 0.000279 Acetyl-CoA [cytosol] + 0.000223 Adenosylcobalamin [cytosol] + 0.385133 L-Alanine [cytosol] + 0.000223 S-Adenosyl-L-methionine [cytosol] + 0.221767 L-Arginine [cytosol] + 0.180728 L-Asparagine [cytosol] + 0.180728 L-Aspartate [cytosol] + 46.719 ATP [cytosol] + 2e-06 Biotin [cytosol] + 0.005098 Calcium [cytosol] + 0.000223 chorismate [cytosol] + 0.005098 Chloride [cytosol] + 0.002669 cardiolipin (tetratetradecanoyl, n-C14:0) [cytosol] + 0.008057 cardiolipin (tetrahexadecanoyl, n-C16:0) [cytosol] + 0.011798 cardiolipin (tetrahexadec-9-enoyl, n-C16:1) [cytosol] + 0.000471 cardiolipin (tetraoctadec-11-enoyl, n-C18:1) [cytosol] + 0.000167 Coenzyme A [cytosol] + 2.5e-05 Co2+ [cytosol] + 0.040484 CTP [cytosol] + 0.000694 Cu2+ [cytosol] + 0.068661 L-Cysteine [cytosol] + 0.029167 dATP [cytosol] + 0.013104 dCTP [cytosol] + 0.013104 dGTP [cytosol] + 0.029167 dTTP [cytosol] + 0.000223 Flavin adenine dinucleotide oxidized [cytosol] + 0.013822 Fe2+ [cytosol] + 0.197302 L-Glutamine [cytosol] + 0.197302 L-Glutamate [cytosol] + 0.459319 Glycine [cytosol] + 0.065225 GTP [cytosol] + 42.656 H2O [cytosol] + 0.071028 L-Histidine [cytosol] + 0.217821 L-Isoleucine [cytosol] + 0.191179 potassium [cytosol] + 0.337781 L-Leucine [cytosol] + 0.257282 L-Lysine [cytosol] + 3.1e-05 Malonyl-CoA [cytosol] + 0.115224 L-Methionine [cytosol] + 0.008496 magnesium [cytosol] + 0.000223 5,10-Methylenetetrahydrofolate [cytosol] + 0.000677 Mn2+ [cytosol] + 7e-06 Molybdate [cytosol] + 0.006457 two linked disacharide tetrapeptide murein units (uncrosslinked, middle of chain) [extracellular space] + 0.006538 two disacharide linked murein units, tetrapeptide corsslinked tetrapeptide (A2pm->D-ala) (middle of chain) [extracellular space] + 0.000807 three disacharide linked murein units (tetrapeptide crosslinked tetrapeptide (A2pm->D-ala) & tetrapeptide corsslinked tetrapeptide (A2pm->D-ala)) (middle of chain) [extracellular space] + 0.001787 Nicotinamide adenine dinucleotide [cytosol] + 4.5e-05 Nicotinamide adenine dinucleotide - reduced [cytosol] + 0.000112 Nicotinamide adenine dinucleotide phosphate [cytosol] + 0.000335 Nicotinamide adenine dinucleotide phosphate - reduced [cytosol] + 0.012745 Ammonium [cytosol] + 0.000316 nickel [cytosol] + 0.040045 phosphatidylethanolamine (ditetradecanoyl, n-C14:0) [cytosol] + 0.120861 phosphatidylethanolamine (dihexadecanoyl, n-C16:0) [cytosol] + 0.176979 phosphatidylethanolamine (dihexadec-9enoyl, n-C16:1) [cytosol] + 0.00707 phosphatidylethanolamine (dioctadec-11-enoyl, n-C18:1) [cytosol] + 0.00961 Phosphatidylglycerol (ditetradecanoyl, n-C14:0) [cytosol] + 0.029005 Phosphatidylglycerol (dihexadecanoyl, n-C16:0) [cytosol] + 0.042474 Phosphatidylglycerol (dihexadec-9-enoyl, n-C16:1) [cytosol] + 0.001696 Phosphatidylglycerol (dioctadec-11-enoyl, n-C18:1) [cytosol] + 0.1389 L-Phenylalanine [cytosol] + 0.165733 L-Proline [cytosol] + 0.000223 Pyridoxal 5'-phosphate [cytosol] + 0.000223 Riboflavin [cytosol] + 0.161787 L-Serine [cytosol] + 0.004248 Sulfate [cytosol] + 0.015433 glycerol teichoic acid (n=25), unlinked, D-ala (specific CL) [cytosol] + 0.000223 5,6,7,8-Tetrahydrofolate [cytosol] + 0.000223 Thiamine diphosphate [cytosol] + 0.190199 L-Threonine [cytosol] + 0.042617 L-Tryptophan [cytosol] + 0.103386 L-Tyrosine [cytosol] + 5.5e-05 Undecaprenyl diphosphate [cytosol] + 0.043698 UTP [cytosol] + 0.317261 L-Valine [cytosol] + 0.000333 Zinc [cytosol] => 46.666 ADP [cytosol] + 46.666 H+ [cytosol] + 46.6618 Phosphate [cytosol] + 0.286968 Diphosphate [cytosol]